Pathway figure: Schematic illustration of the hypothesis that Toxoplasma infection alters miRNA pathway leading to brain carcinogenesis
Paper: Possible role of Toxoplasma gondii in brain cancer through modulation of host microRNAs. Sivasakthivel Thirugnanam, et al. Infect Agent Cancer. 2013;8:8-8. PMC3583726, F1

Caption: Schematic illustration of the hypothesis that Toxoplasma infection alters miRNA pathway leading to brain carcinogenesis. The miRNA synthesis pathway is mediated by multiple protein complexes that sequentially cleave, export and incorporate miRNA into the silencing machinery. miRNA is transcribed by RNA polymerase II or III and this pri-miRNA is processed by Drosha–DGCR8 (Pasha) complex to pre-miRNA, which is exported from the nucleus by Exportin-5 to the cytoplasm. The RNase Dicer is associated with the double-stranded RNA-binding protein TRBP and the PKR activator PACT processes the pre-miRNA hairpin to 22-nt miRNA duplexes. One strand of mature miRNA is loaded into the RNA-induced silencing complex (RISC) along with Argonaute (Ago2) proteins and it directs RISC to silence target mRNAs through mRNA cleavage or translational repression while the complementary strand is degraded. This pathway is tightly regulated at transcriptional and post transcriptional level. The miRNA stability and post translational modifications are used to modulate the functionality of the miRNAs. Proteins of miRNA processing complexes also play a crucial role in regulating the miRNA processing pathway. We hypothesize that effector molecules released by Toxoplasma into the host cell may interfere with miRNA synthesis and maturation pathway, which in turn modulate host cell survival or death signaling pathways.
